Organism: Vibrio vulnificus (strain YJ016)

Sub-pathway: (R)-lactate from methylglyoxal
Step 2 of 2: Hydroxyacylglutathione hydrolase 1, gene gloB1 (VV0153), UniProt Q7MQ55, EC 3.1.2.6
  an S-(2-hydroxyacyl)glutathione + H2O = a 2-hydroxy carboxylate + glutathione + H(+) [RHEA:21864]
  Cofactors: Zn(2+)
  Evidence for the pathway: by sequence model
Step 2 of 2: Hydroxyacylglutathione hydrolase 2, gene gloB2 (VV2532), UniProt Q7MII4, EC 3.1.2.6
  an S-(2-hydroxyacyl)glutathione + H2O = a 2-hydroxy carboxylate + glutathione + H(+) [RHEA:21864]
  Cofactors: Zn(2+)
  Function: Thiolesterase that catalyzes the hydrolysis of S-D-lactoyl-glutathione to form glutathione and D-lactic acid.
  Evidence for the pathway: by sequence model

Pathway: methylglyoxal degradation (secondary metabolite metabolism) in Vibrio vulnificus (strain YJ016).
